Organism: Pseudomonas putida (strain ATCC 47054 / DSM 6125 / CFBP 8728 / NCIMB 11950 / KT2440)

Member: Cobyric acid synthase, gene cobQ (PP_1677), UniProt Q88M97
  Function: Catalyzes amidations at positions B, D, E, and G on adenosylcobyrinic A,C-diamide. NH(2) groups are provided by glutamine, and one molecule of ATP is hydrogenolyzed for each amidation.
  Evidence for the pathway: by sequence model

Sub-pathway: precorrin-2 from uroporphyrinogen III
Step 1 of 1: Siroheme synthase, gene cysG (PP_3999), UniProt Q88FT3, EC 2.1.1.107, 1.3.1.76, 4.99.1.4
  uroporphyrinogen III + 2 S-adenosyl-L-methionine = precorrin-2 + 2 S-adenosyl-L-homocysteine + H(+) [RHEA:32459]
  precorrin-2 + NAD(+) = sirohydrochlorin + NADH + 2 H(+) [RHEA:15613]
  siroheme + 2 H(+) = sirohydrochlorin + Fe(2+) [RHEA:24360]
  Function: Multifunctional enzyme that catalyzes the SAM-dependent methylations of uroporphyrinogen III at position C-2 and C-7 to form precorrin-2 via precorrin-1. Then it catalyzes the NAD-dependent ring dehydrogenation of precorrin-2 to yield sirohydrochlorin. Finally, it catalyzes the ferrochelation of sirohydrochlorin to yield siroheme.
  Evidence for the pathway: by sequence model

Sub-pathway: sirohydrochlorin from precorrin-2
Step 1 of 1: Siroheme synthase, gene cysG (PP_3999), UniProt Q88FT3, EC 2.1.1.107, 1.3.1.76, 4.99.1.4
  uroporphyrinogen III + 2 S-adenosyl-L-methionine = precorrin-2 + 2 S-adenosyl-L-homocysteine + H(+) [RHEA:32459]
  precorrin-2 + NAD(+) = sirohydrochlorin + NADH + 2 H(+) [RHEA:15613]
  siroheme + 2 H(+) = sirohydrochlorin + Fe(2+) [RHEA:24360]
  Function: Multifunctional enzyme that catalyzes the SAM-dependent methylations of uroporphyrinogen III at position C-2 and C-7 to form precorrin-2 via precorrin-1. Then it catalyzes the NAD-dependent ring dehydrogenation of precorrin-2 to yield sirohydrochlorin. Finally, it catalyzes the ferrochelation of sirohydrochlorin to yield siroheme.
  Evidence for the pathway: by sequence model

Sub-pathway: cob(II)yrinate a,c-diamide from sirohydrochlorin (anaerobic route)
Step 6 of 10: Cobalt-precorrin-5B C(1)-methyltransferase, gene cbiD (PP_4831), UniProt Q88DJ4, EC 2.1.1.195
  Co-precorrin-5B + S-adenosyl-L-methionine = Co-precorrin-6A + S-adenosyl-L-homocysteine [RHEA:26285]
  Function: Catalyzes the methylation of C-1 in cobalt-precorrin-5B to form cobalt-precorrin-6A.
  Evidence for the pathway: by sequence model

Sub-pathway: adenosylcobalamin from cob(II)yrinate a,c-diamide
Step 7 of 7: Adenosylcobinamide-GDP ribazoletransferase, gene cobS (PP_1681), UniProt Q88M93, EC 2.7.8.26
  alpha-ribazole + adenosylcob(III)inamide-GDP = adenosylcob(III)alamin + GMP + H(+) [RHEA:16049]
  alpha-ribazole 5'-phosphate + adenosylcob(III)inamide-GDP = adenosylcob(III)alamin 5'-phosphate + GMP + H(+) [RHEA:23560]
  Cofactors: Mg(2+)
  Location: Cell inner membrane; Multi-pass membrane protein
  Evidence for the pathway: by sequence model

Pathway: adenosylcobalamin biosynthesis (cofactor biosynthesis) in Pseudomonas putida (strain ATCC 47054 / DSM 6125 / CFBP 8728 / NCIMB 11950 / KT2440).
